Pathway figure: PTMs involved in cell wall stress responses within Aspergillus fumigatus
Paper: Post-Translational Modifications Drive Success and Failure of Fungal–Host Interactions. Charmaine Retanal, et al. J Fungi (Basel). 2021 Feb;7(2):124. PMC7914884, F2

Caption: PTMs involved in cell wall stress responses within Aspergillus fumigatus. (A) SakA and MpkC, main regulators of the HOG pathway and MAPKs, are signaling proteins that control novel downstream phosphorylation events of protein kinases and transcription factors involved in tolerance to the cell wall damage response and cell wall integrity pathway []. (B) The acetyltransferase, GcnE, contributes to gene regulation for oxidative stress responses through the action of histone modification []. (C) The SCF complex regulates protein degradation in fungi. Novel F-box and SCF complex conformations identified in response to various exogenous stresses, including cell wall and oxidative stress are depicted []. MAPK: mitogen-activated protein kinase, HAT: histone acetyltransferase, SAGA: Spt-Ada-Gcn5 acetyltransferase, and SCF: Skp1-Cul1-F-box complex.
